# CDK4
Organism: Homo sapiens
Modification: phosphorylation
Protein name: Cyclin-dependent kinase 4

Substrates and sites (the sources may list a subunit or partner of the modifying enzyme):
1. AMPH: Ser272 [HPRD, PhosphoSite, phosphoELM]; Ser276 [HPRD, PhosphoSite, phosphoELM]; Ser285 [HPRD, PhosphoSite, phosphoELM]
2. BRCA1: Ser632 [PhosphoSite, RLIMS-P, SIGNOR; PMID 17334399]
3. CDC25A: Ser40 [PhosphoSite, SIGNOR; PMID 28192398]; Ser88 [SIGNOR; PMID 28192398]
4. CDK16: Ser169 [HPRD, PhosphoSite, phosphoELM]
5. CDKN1A: Ser98 [PhosphoSite]; Ser130 [PhosphoSite, REACH; PMID 23737759, 28368408]
6. CELF1: Ser302 [PhosphoSite, REACH, SIGNOR; PMID 16931514, 20885816]; Ser328 [PhosphoSite]
7. CSNK2A1: Thr344 [HPRD, PhosphoSite, phosphoELM]; Thr360 [HPRD, PhosphoSite, phosphoELM]; Ser362 [HPRD, PhosphoSite, phosphoELM]; Ser370 [HPRD, PhosphoSite, phosphoELM]
8. CSNK2B: Ser209 [HPRD, PhosphoSite, phosphoELM]
9. DAB1: Ser491 [HPRD, PhosphoSite, phosphoELM]; Ser515 [HPRD, phosphoELM]
10. DNMT1: Ser127 [PhosphoSite]; Ser954 [PhosphoSite]
11. EGLN2: Ser130 [PhosphoSite, REACH; PMID 26644182]
12. ESR1: Ser104 [HPRD, PhosphoSite, phosphoELM]; Ser106 [HPRD, PhosphoSite, phosphoELM]
13. FLCN: Ser62 [PhosphoSite]; Ser73 [PhosphoSite]; Ser571 [PhosphoSite]
14. FLNA: Ser1459 [PhosphoSite]; Ser2152 [PhosphoSite]
15. FOXM1: Ser4 [PhosphoSite, SIGNOR; PMID 22094256]; Ser35 [PhosphoSite]; Ser451 [PhosphoSite]; Ser489 [PhosphoSite]; Ser508 [PhosphoSite]; Thr510 [PhosphoSite]; Ser522 [PhosphoSite]; Ser527 [PhosphoSite]; Ser546 [PhosphoSite]; Thr548 [PhosphoSite]; Ser560 [PhosphoSite]; Thr600 [PhosphoSite, REACH; PMID 29408328]; Thr611 [PhosphoSite, SIGNOR; PMID 22094256]; Thr620 [PhosphoSite, SIGNOR; PMID 22094256]; Thr627 [PhosphoSite, SIGNOR; PMID 22094256]; Thr638 [PhosphoSite]; Thr649 [HPRD, PhosphoSite, phosphoELM]; Thr658 [HPRD, PhosphoSite, phosphoELM]; Thr665 [HPRD, PhosphoSite, phosphoELM]; Ser704 [PhosphoSite]; Ser742 [HPRD, PhosphoSite, phosphoELM]
16. FOXO1: Ser249 [PhosphoSite]; Ser430 [RLIMS-P, SIGNOR, Sparser; PMID 23469153]
17. FZR1: Ser151 [HPRD, PhosphoSite, phosphoELM]; Ser163 [HPRD, PhosphoSite, phosphoELM]
18. GATA4: Ser105 [PhosphoSite, SIGNOR; PMID 21447557]; Ser160 [REACH, SIGNOR; PMID 25241353]
19. GRIN2A: Ser1232 [HPRD, phosphoELM]
20. KAT2A: Thr272 [PhosphoSite, SIGNOR; PMID 24870244]; Ser372 [PhosphoSite, SIGNOR; PMID 24870244]
21. KIF11: Thr926 [HPRD, PhosphoSite, phosphoELM]
22. LMNA: Thr19 [HPRD, PhosphoSite, phosphoELM]; Ser22 [HPRD, PhosphoSite, phosphoELM]
23. LMNB1: Ser23 [HPRD, PhosphoSite, phosphoELM]; Ser393 [HPRD, PhosphoSite, phosphoELM]
24. MAP2K1: Thr286 [HPRD, PhosphoSite, phosphoELM]
25. MAPT: Ser537 [HPRD, PhosphoSite, phosphoELM]; Thr540 [HPRD, PhosphoSite, phosphoELM]; Thr547 [HPRD, PhosphoSite, phosphoELM]; Thr552 [HPRD, PhosphoSite, phosphoELM]; Thr566 [HPRD, PhosphoSite, phosphoELM]; Ser570 [HPRD, PhosphoSite, phosphoELM]; Thr708 [HPRD, PhosphoSite, phosphoELM]; Ser731 [HPRD, PhosphoSite, phosphoELM]; Ser739 [HPRD, PhosphoSite, phosphoELM]
26. MDM4: Ser314 [PhosphoSite]
27. MEF2D: Ser98 [PhosphoSite, SIGNOR; PMID 25733682]; Ser110 [PhosphoSite, SIGNOR; PMID 25733682]
28. MIR9-1HG: Ser60 [phosphoELM]
29. MYOD1: Ser201 [phosphoELM]
30. NES: Thr315 [HPRD, PhosphoSite, phosphoELM]; Thr1299 [HPRD, phosphoELM]
31. PAK1: Thr212 [HPRD, PhosphoSite, phosphoELM]
32. PAX3: Ser430 [SIGNOR, Sparser; PMID 23469153]
33. PELP1: Ser477 [HPRD, PhosphoSite, SIGNOR, phosphoELM; PMID 20807815]; Ser991 [SIGNOR; PMID 20807815]
34. PPP1CA: Thr331 [HPRD, PhosphoSite, phosphoELM]
35. PPP1R1B: Thr75 [HPRD, PhosphoSite, phosphoELM]
36. PRDX1: Thr90 [PhosphoNetworks, SIGNOR; PMID 11986303]
37. PSEN1: Thr354 [HPRD, PhosphoSite, phosphoELM]
38. PTPN1: Ser386 [HPRD, PhosphoSite, phosphoELM]
39. RAB4A: Ser204 [HPRD, PhosphoSite, phosphoELM]
40. RASSF1: Ser203 [PhosphoSite]; Ser207 [PhosphoSite, SIGNOR, Sparser; PMID 18071316, 22438769, 22548173, 31963420]
41. RB1: Thr5 [HPRD, KEA, PhosphoSite; PMID 9139732]; Ser249 [HPRD, PhosphoSite, SIGNOR, phosphoELM; PMID 15809340]; Thr252 [HPRD, PhosphoSite, phosphoELM]; Thr356 [HPRD, KEA, PhosphoSite, REACH, SIGNOR, phosphoELM; PMID 18669648, 9139732, 27507850]; Thr373 [HPRD, PhosphoSite, phosphoELM]; Ser608 [HPRD, PhosphoSite, REACH, Sparser; PMID 15081408, 27811360]; Ser612 [HPRD, PhosphoSite, phosphoELM]; Ser780 [HPRD, KEA, PhosphoSite, REACH, RLIMS-P, SIGNOR, Sparser; PMID 11254678, 16326706, 19651622, 9003781, 10359571, 12657252, 18981099, 19551155, 21705135, 22263797, 23336272, 24361483, 26121043, 26225123, 27430527, 27708221, 27862183, 28249908, 30519351, 30765874, 31727874, 33533922]; Ser788 [HPRD, KEA, PhosphoSite, SIGNOR; PMID 19651622, 19664994, 9139732]; Ser795 [HPRD, KEA, PhosphoSite, REACH, RLIMS-P, SIGNOR, Sparser; PMID 19664994, 9190208, 10210318, 16936279, 19262748, 19551155, 23336272, 23981302, 27708221]; Ser807 [HPRD, PhosphoSite, REACH, phosphoELM; PMID 12591091, 25675863]; Ser811 [HPRD, PhosphoSite, REACH, SIGNOR, phosphoELM; PMID 12591091, 15809340, 25675863]; Thr826 [HPRD, KEA, PhosphoSite, SIGNOR, dbPTM, phosphoELM; PMID 18669648, 19651622, 19664994, 20068231, 8626527, 9139732, 9315635, 15809340, 16360038, 19690332]
42. RBL1: Thr369 [HPRD, KEA, PhosphoNetworks, PhosphoSite, SIGNOR, dbPTM, phosphoELM; PMID 12006580, 19664994, 19664995, 11884610]; Ser640 [HPRD, KEA, PhosphoNetworks, PhosphoSite, RLIMS-P, dbPTM, phosphoELM; PMID 11884610, 12006580]; Ser650 [HPRD, KEA, PhosphoNetworks, PhosphoSite, SIGNOR, phosphoELM; PMID 12006580]; Ser964 [HPRD, KEA, PhosphoNetworks, PhosphoSite, RLIMS-P, SIGNOR, dbPTM, phosphoELM; PMID 12006580, 11884610]; Ser975 [HPRD, KEA, PhosphoNetworks, PhosphoSite, RLIMS-P, dbPTM, phosphoELM; PMID 10069453, 11884610, 12006580]
43. RBL2: Thr401 [HPRD, KEA, PhosphoNetworks, PhosphoSite, phosphoELM; PMID 11157749]; Ser413 [HPRD, PhosphoSite, phosphoELM]; Thr417 [HPRD, PhosphoNetworks, PhosphoSite, phosphoELM]; Thr642 [HPRD, PhosphoNetworks, PhosphoSite, phosphoELM]; Ser662 [HPRD, PhosphoSite, phosphoELM]; Ser672 [HPRD, KEA, PhosphoNetworks, PhosphoSite, phosphoELM; PMID 11157749]; Ser688 [HPRD, PhosphoSite, phosphoELM]; Thr694 [HPRD, PhosphoNetworks, PhosphoSite, phosphoELM]; Ser1035 [HPRD, KEA, PhosphoNetworks, PhosphoSite, phosphoELM; PMID 11157749]; Ser1044 [HPRD, PhosphoNetworks, PhosphoSite, phosphoELM]; Ser1068 [HPRD, PhosphoNetworks, PhosphoSite, phosphoELM]; Ser1080 [HPRD, PhosphoNetworks, PhosphoSite, phosphoELM]; Thr1097 [HPRD, PhosphoNetworks, PhosphoSite, phosphoELM]; Ser1112 [HPRD, PhosphoNetworks, PhosphoSite, phosphoELM]
44. RUNX2: Ser465 [PhosphoSite]
45. RUNX3: Ser356 [PhosphoSite, SIGNOR, Sparser; PMID 19351720, 31015486]; Ser370 [PhosphoSite]
46. SMAD3: Thr8 [HPRD, KEA, NCI-PID, PhosphoSite, REACH, SIGNOR, dbPTM, phosphoELM; PMID 15241418, 19413330, 20068231, 15520018, 17099224, 19114991]; Thr179 [HPRD, KEA, NCI-PID, PhosphoSite, SIGNOR, Sparser, phosphoELM; PMID 15241418, 10197981, 15520018, 16156666, 17099224, 19114991]; Ser204 [HPRD, KEA, PhosphoSite, SIGNOR, phosphoELM; PMID 10197981, 15241418, 15520018, 16156666]; Ser208 [HPRD, KEA, PhosphoSite, SIGNOR, phosphoELM; PMID 10197981, 14512875, 15241418, 15520018, 16156666]; Ser213 [HPRD, KEA, NCI-PID, PhosphoSite, SIGNOR, dbPTM, phosphoELM; PMID 15241418, 10197981, 14512875, 15520018, 19114991]
47. SOD2: Ser106 [PhosphoSite, REACH, RLIMS-P, Sparser; PMID 25578653, 29099803]
48. SPOP: Ser6 [PhosphoSite, Sparser; PMID 29160310, 30863749, 33643814]
49. SRC: Ser75 [HPRD, PhosphoSite, phosphoELM]
50. STMN1: Ser38 [HPRD, PhosphoSite, phosphoELM]
51. SYN1: Ser551 [HPRD, PhosphoSite, phosphoELM]
52. TCF3: Ser139 [HPRD, PhosphoSite]; Ser245 [PhosphoSite]
53. TFE3: Ser246 [PhosphoSite]
54. TFEB: Ser114 [PhosphoSite]; Ser142 [PhosphoSite, REACH; PMID 33252196]; Thr331 [PhosphoSite]; Ser467 [PhosphoSite]
55. TOB2: Ser254 [PhosphoSite, SIGNOR; PMID 32404348]
56. TP53: Ser33 [HPRD, PhosphoSite, phosphoELM]; Arg249 [PhosphoSite]
57. TSC2: Ser1217 [PhosphoSite, SIGNOR; PMID 32294430]; Ser1452 [PhosphoSite, SIGNOR; PMID 32294430]
58. UBTF: Ser484 [HPRD, KEA, PhosphoNetworks, PhosphoSite, REACH, SIGNOR, Sparser, phosphoELM; PMID 10202152, 29873780]
59. UNG: Ser12 [SIGNOR; PMID 18079698]; Ser14 [SIGNOR; PMID 18079698]; Ser23 [SIGNOR; PMID 18079698]; Thr60 [SIGNOR; PMID 18079698]
60. VCP: Thr509 [PhosphoSite]; Ser664 [PhosphoSite]
61. WDR77: Thr5 [HPRD, PhosphoSite, REACH, phosphoELM; PMID 20951943]; Ser264 [PhosphoSite]; Ser306 [PhosphoSite]